chlormethoxynil
Mus musculus, Comparative Toxicogenomics Database, MeSH C054410

Interactions in context:
- chlormethoxynil binds to and results in increased activity of NR1I2 protein (PMID 21115097)
